Organism: Aquifex aeolicus (strain VF5)

Member: Transketolase, gene tkt (aq_1765), UniProt O67642, EC 2.2.1.1
  D-sedoheptulose 7-phosphate + D-glyceraldehyde 3-phosphate = aldehydo-D-ribose 5-phosphate + D-xylulose 5-phosphate [RHEA:10508]
  Cofactors: Mg(2+), Ca(2+), Mn(2+), Co(2+), thiamine diphosphate
  Evidence for the pathway: curator inference

Sub-pathway: D-glyceraldehyde 3-phosphate and beta-D-fructose 6-phosphate from D-ribose 5-phosphate and D-xylulose 5-phosphate (non-oxidative stage)
Step 2 of 3: Transaldolase, gene tal (aq_119), UniProt O66520, EC 2.2.1.2
  D-sedoheptulose 7-phosphate + D-glyceraldehyde 3-phosphate = D-erythrose 4-phosphate + beta-D-fructose 6-phosphate [RHEA:17053]
  Location: Cytoplasm
  Evidence for the pathway: by sequence model

Pathway: pentose phosphate pathway (carbohydrate degradation) in Aquifex aeolicus (strain VF5).
